Pathway figure: Differentiation of MDSCs
Paper: Myeloid‐Derived Suppressor Cells: Immunoregulatory Roles and Therapeutic Prospects in Immune‐Mediated Hematological Disorders. Qi Liu, et al. J Immunol Res. 2026;2026(NA). PMC13140331, F1
Automatic matches of the figure's words to Homo sapiens gene names (unchecked): PDC, MIF, CCR2, CCL2, CXCL2, CXCL5, CXCR2

Caption: Differentiation of MDSCs. Under physiological conditions, hematopoietic stem cells (HSCs) hierarchically mature through multipotent progenitors (MPPs), common myeloid progenitors (CMPs), and granulocyte‐monocyte progenitors (GMPs), which bifurcate into granulocytic and monocytic lineages. In the granulocytic pathway, GMPs generate proneutrophils (ProNeu) that proliferate and mature into preneutrophils (PreNeu), ultimately differentiating into immature (ImNeu) and mature neutrophil (MaNeu) subsets. In the monocytic lineage, GMPs differentiate into common monocyte progenitors (cMoPs), which transiently transition through premonocytes (TpMo) before maturing into Ly6Chigh monocytes (Ly6ChighMo). Under pathological conditions, GM‐CSF, M‐CSF, IL‐6, and VEGF drive robust expansion of immature myeloid cells. These cells are mobilized into peripheral circulation via the CCL2/CCR2 and CCL5/CCR5 chemokine axes, followed by CXCL‐mediated recruitment to tumor microenvironments (TMEs) or inflammatory niches, where, under the synergistic action of extracellular vesicles (EVs) and cell‐free miRNAs, they undergo further expansion and functional maturation of myeloid‐derived suppressor cells (MDSCs). MIF: migration‐inhibition factor; ENPP1: ectonucleotide pyrophosphatase/phosphodiesterase 1; CLP: common lymphoid progenitor; MDP: macrophage‐dendritic cell progenitor; mDC: myeloid dendritic cell; pDC: plasmacytoid dendritic cell. This figure was originally created by Figdraw (www.figdraw.com)
